Compound: 1,2-Anthracenediol
KEGG compound C16204

Properties:
* Formula: C14H10O2
* Exact mass: 210.0681
* Mol weight: 210.23

Reactions:
* 1,2-Anthracenediol <=> 1-Methoxy-2-hydroxyanthracene (R07694)
* 1,2-Anthracenediol + Oxygen <=> 4-(3-Hydroxy-2-naphthyl)-2-oxobut-3-enoic acid (R07701, EC 1.13.11.-)
* 1,2-Anthracenediol + Oxygen <=> 3-(2-Carboxyvinyl)naphthalene-2-carboxylic acid (R07702, EC 1.13.11.-)
* Anthracene-cis-1,2-dihydrodiol + NAD+ <=> 1,2-Anthracenediol + NADH + H+ (R07705, EC 1.3.1.29)

Pathways:
* Polycyclic aromatic hydrocarbon degradation (map00624)
* Metabolic pathways (map01100)
* Microbial metabolism in diverse environments (map01120)

Cross-references:
* CAS: 577-95-7
* PubChem: 47205512
* NIKKAJI: J1.611.610F
